Caption: ER stress-mediated activation of IRE1 and PERK leads to increased TXNIP mRNA levels. TXNIP promotes activation of the NLRP3 inflammasome and downstream secretion of IL1β. In parallel, TXNIP negatively regulates TXN and thereby promotes activation of an ASK1-JNK-c-Jun pro-apoptotic pathway. Also shown are TXNRD and NADPH, which are essential components of the TXN system that regenerate reduced TXN from its oxidized form.
Paper: Hypothalamic redox balance and leptin signaling - Emerging role of selenoproteins. Ting Gong, et al. Free Radic Biol Med. 2018 Nov 1;127:172-181. PMC6123311, F4
Pathway figure: Hypothalamic redox balance and leptin signaling - Emerging role of selenoproteins
